Left side:
- (2E,6E)-farnesyl diphosphate [2-trans,6-trans-farnesyl diphosphate(3−)]: CHEBI:175763; formula C15H25O7P2, charge -3; SMILES CC(C)=CCC/C(C)=C/CC/C(C)=C/COP(=O)([O-])OP(=O)([O-])[O-]
Right side:
- (-)-dauca-4(11),8-diene [(−)-dauca-4(11),8-diene]: CHEBI:234437; formula C15H24, charge 0; SMILES CC1=CC[C@@]2(C)CCC(=C(C)C)[C@@H]2CC1
- diphosphate [diphosphate(3−)]: CHEBI:33019; formula HO7P2, charge -3; SMILES O=P([O-])([O-])OP(=O)([O-])O
Reaction SMILES (left to right): CC(C)=CCC/C(C)=C/CC/C(C)=C/COP(=O)([O-])OP(=O)([O-])[O-]>>[H][C@@]12CCC(C)=CC[C@@]1(C)CCC2=C(C)C.O=P([O-])([O-])OP(=O)([O-])O
Status: approved, chemically balanced.

Enzymes curated in Swiss-Prot (1 proteins, 1 organisms):
- Aspergillus terreus (strain NIH 2624 / FGSC A1156): astA, Terpene cyclase astA (Q0CPG8; physiological direction left-to-right; experimental; PMID:29995859)

Literature: PMID:29995859

These participants make up RHEA:85535: (2E,6E)-farnesyl diphosphate = (-)-dauca-4(11),8-diene + diphosphate
